AP-2 Adaptor complex, alpha1 variant
Organism: Mus musculus
Complex Portal accession: CPX-5152
Also called: AP-2 complex; AP-2 complex, alpha-A variant; AP-2 complex, alpha-1 variant; Adaptor protein complex 2
Assembly: Heterotetramer

Adaptor complex that links clathrin to the membrane surface of a vesicle, and the cargo receptors during receptor/clathrin mediated endocytosis. Together with CLASP proteins (a family of microtubule-associated proteins involved in attachment of microtubules to the cell cortex), it binds to the phosphatidylinositol 4,5-bisphosphate (PIP2) moieties of the inner side of the plasma membrane, recognizes LL and Y-X-X-Phi (Phi = hydrophobic residue) endocytosis signal motifs within the cytosolic tails of transmembrane cargo molecules and serves as a cargo receptor to selectively sort the membrane proteins involved in receptor-mediated endocytosis. It also seems to play a role in the recycling of synaptic vesicle membranes from the presynaptic surface.

Properties: Member of the adaptor protein (AP) complex family, which includes AP-1, AP-2, AP-3, AP-4 and AP-5 complex. All AP complexes are made of four different types of adaptin chains: one small sigma chain; one medium mu chain; and two large chains, a beta and gamma in AP-1, alpha in AP-2, delta in AP-3, epsilon in AP-4 and zeta in AP-5. AP complexes also share similar structure, constituted of an 90 x 70 x 70 A globular core or head flanked by two approximately 30 A globular appendages or ears. The stalk or hinge that joins the head to the ears is thought to be flexible because the disposition of the ears with respect to the head can vary.

Gene Ontology: clathrin binding (GO:0030276); cargo adaptor activity (GO:0140312); clathrin-dependent endocytosis (GO:0072583); postsynaptic neurotransmitter receptor internalization (GO:0098884); cytoplasmic side of plasma membrane (GO:0009898); AP-2 adaptor complex (GO:0030122); vesicle-mediated transport (GO:0016192)

Components:
1. Ap2a1 (AP-2 complex subunit alpha-1, UniProt P17426), 1 copy
2. Ap2s1 (AP-2 complex subunit sigma, UniProt P62743), 1 copy
3. Ap2m1 (AP-2 complex subunit mu, UniProt P84091), 1 copy
4. Ap2b1 (AP-2 complex subunit beta, UniProt Q9DBG3), 1 copy

Evidence: biological system reconstruction evidence based on inference from background scientific knowledge used in manual assertion (ECO:0005547)
References: PMID 10611976, PMID 31671891, PMID 29184887